Non-receptor class CDC14
Organism: Homo sapiens
Source: UniProt family, subfamily

Members (3):
CDC14A, CDC14B, CDC14C